SF3A2: pathway-derived functional interactions
Reactome functional interaction network. Organism: Homo sapiens.

SF3A2 acts on [catalysis, same complex, shared input] ACIN1, AQR, BCAS2, BUD13, BUD31, CCDC12, CDC5L, CRNKL1, CTNNBL1, CWC15, CWC22, CWC25, CWC27, DHX16, DHX38, EIF4A3, GPKOW, HSPA8, ISY1, MFAP1, PLRG1, PNN, PPIE, PPIL1, PPIL2, PPIL3, PRCC, PRPF19, PRPF38A, RBM22, RBMX2, RNF113A, RNPS1, SAP18, SNIP1, SNW1, UBL5, WBP4, XAB2, ZMAT2, ZNF830.
SF3A2 acts on [catalysis, shared input] CASC3, DHX35, GPATCH1, MAGOH, MAGOHB, NSRP1, PPIG, PPIL4, PPWD1, RBM8A, SYF2, UPF3B, WDR70, YJU2.
SF3A2 acts on and is acted on by [catalysis, same complex, shared input] PQBP1, WBP11.
SF3A2 is acted on by [catalysis, same complex, shared input] DDX5, DHX9, FUS, GTF2F1, GTF2F2, HNRNPA1, HNRNPA2B1, HNRNPA3, HNRNPC, HNRNPD, HNRNPF, HNRNPH1, HNRNPH2, HNRNPK, HNRNPL, HNRNPM, HNRNPR, HNRNPU, HTATSF1, NCBP1, NCBP2, PCBP1, PCBP2, POLR2A, POLR2B, POLR2C, POLR2D, POLR2E, POLR2F, POLR2G, POLR2H, POLR2I, POLR2J, POLR2K, POLR2L, PRPF40A, PTBP1, RBM10, RBM25, RBM39, RBMX, SNRNP70, SNRPA, SNRPB, SNRPC, SNRPD1, SNRPD2, SNRPD3, SNRPE, SNRPF, SNRPG, SRRM2, SRRT, SRSF1, SRSF10, SRSF11, SRSF12, SRSF2, SRSF3, SRSF4, SRSF5, SRSF6, SRSF7, SRSF8, SRSF9, SUGP1, TRA2B, U2AF1, U2AF1L4, U2AF2, YBX1.
SF3A2 is acted on by [catalysis, shared input] LUC7L3, RBM7, SF1.
SF3A2 is functionally linked, without direction, to [same complex, shared input] ALYREF, CCAR1, CDC40, DDX23, DDX39B, DNAJC8, EFTUD2, IK, LSM2, LSM3, LSM4, LSM5, LSM6, LSM7, LSM8, MTREX, PPIH, PPP1R8, PRP4K, PRPF3, PRPF31, PRPF4, PRPF6, PRPF8, RBM42, RBM5, SART1, SMU1, SNRNP200, SNRNP27, SNRNP40, SNU13, SRRM1, TCERG1, TXNL4A, USP39.
SF3A2 is functionally linked, without direction, to [same complex] CD2BP2, CHERP, CLP1, CPSF1, CPSF2, CPSF3, CPSF4, CPSF6, CPSF7, CSTF1, CSTF2, CSTF2T, CSTF3, DDX42, DDX46, DHX15, ELAVL1, ELAVL2, FIP1L1, HNRNPA0, HNRNPUL1, NUDT21, PABPN1, PAPOLA, PCF11, PHF5A, PUF60, RBM17, SF3A1, SF3A3, SF3B1, SF3B2, SF3B3, SF3B4, SF3B5, SF3B6, SMNDC1, SNRPA1, SNRPB2, SNRPN, SYMPK, U2SURP, WDR33.